Pathway figure: Deiodinase Knockdown during Early Zebrafish Development Affects Growth, Development, Energy Metabolism, Motility and Phototransduction
Paper: Deiodinase Knockdown during Early Zebrafish Development Affects Growth, Development, Energy Metabolism, Motility and Phototransduction. Enise Bagci, et al. PLoS One. 2015;10(4):e0123285. PMC4391947, F3

Caption: The figure shows carbohydrate metabolism starting with glycogen breakdown, and including glycolysis/gluconeogenesis, the citric acid cycle and oxidative phosphorylation. Small heat maps show logFC values of differentially expressed transcripts coding for the enzymes involved in the pathway. Green indicates downregulated (Log2FC ≤ -0.585, FDR ≤ 0.05), and red indicates upregulated (Log2FC ≥ 0.585, FDR ≤ 0.05) transcripts. White boxes indicate that transcripts were not differentially expressed. D1D2: combination of deiodinase type 1 and type 2 morpholino-injected, D3: deiodinase type 3 morpholino-injected. Numbers refer to listing the details of the differentially expressed transcripts.
